Aphylline (cpd07638) in ModelSEED biochemistry

formula C15H25N2O, charge 1, mass 248.0; SMILES O=C1[C@@H]2C[C@H](C[NH+]3CCCC[C@@H]23)[C@H]2CCCCN12; InChIKey YQMWQSMYVPLYDI-SYQHCUMBSA-O

Synonyms: (+)-Aphylline; 17-oxosparteine

KEGG C10752; MetaCyc CPD-8919

Formed in:
- 4 Pyruvate + 3 Cadaverine => 3 H2O + 4 L-Alanine + H+ + Aphylline (rxn25073)
Consumed in:
- Aphylline <=> Lupanine (rxn25075)